Pathway figure: Schematic summary of alkaliptosis pathway induced by JTC801, a pH-dependent form of cell death
Paper: Methuosis, Alkaliptosis, and Oxeiptosis and Their Significance in Anticancer Therapy. Elżbieta Bartoszewska, et al. Cells. 2024 Dec;13(24). PMC11674267, F3
Automatic matches of the figure's words to Homo sapiens gene names (unchecked): ATP6V0D1, CA9, STAT3, HMGB1, AGER, STING1

Caption: Schematic summary of alkaliptosis pathway induced by JTC801, a pH-dependent form of cell death. Upon binding to its receptor, JTC801 activates two distinct signaling branches. (1) JTC801 activates the NF-κB pathway, which subsequently upregulates carbonic anhydrase 9 (CA9). CA9 plays a role in maintaining cellular pH by modulating the acid–base balance. (2) JTC801 activates ATP6V0D1 and STAT3. ATP6V0D1 contributes to the alkalinization of the intracellular environment, further promoting the increase in cellular pH [11,43,44]
